Reaction catalysed:
- dimethyl sulfide + a menaquinone + H2O = dimethyl sulfoxide + a menaquinol
Rhea reactions: dimethyl sulfide + a menaquinone + H2O = dimethyl sulfoxide + a menaquinol (RHEA:28494)
Cofactors recorded on its proteins: Mo-bis(molybdopterin guanine dinucleotide) (5), [4Fe-4S] cluster (3)

Swiss-Prot proteins (5 in 5 organisms):
- Cereibacter sphaeroides (Rhodobacter sphaeroides): dmsA (Q57366)
- Escherichia coli (strain K12): dmsA (P18775)
- Haemophilus influenzae (strain ATCC 51907 / DSM 11121 / KW20 / Rd): dmsA (P45004)
- Halobacterium salinarum (strain ATCC 700922 / JCM 11081 / NRC-1) (Halobacterium halobium): dmsA (Q9HR74)
- Rhodobacter capsulatus (Rhodopseudomonas capsulata): dorA (Q52675)

This is EC 1.8.5.3, respiratory dimethylsulfoxide reductase.
Other names: dimethylsulfoxide reductase; DMSO reductase
Class: Oxidoreductases (EC 1.-.-.-) > Acting on a sulfur group of donors (EC 1.8.-.-) > With a quinone or similar compound as acceptor (EC 1.8.5.-)
Comments:
- The enzyme participates in bacterial electron transfer pathways in which dimethylsulfoxide (DMSO) is the terminal electron acceptor.
- It is composed of three subunits - DmsA contains a bis(guanylyl molybdopterin) cofactor and a [4Fe-4S] cluster, DmsB is an iron-sulfur protein, and DmsC is a transmembrane protein that anchors the enzyme and accepts electrons from the quinol pool.
- The electrons are passed through DmsB to DmsA and on to DMSO.
- The enzyme can also reduce pyridine-N-oxide and trimethylamine N-oxide to the corresponding amines with lower activity.
